AMP biosynthesis via salvage pathway in Streptococcus pyogenes serotype M12 (strain MGAS9429)

Class: Purine metabolism

Sub-pathway: AMP from ADP
Step 1 of 1: Adenylate kinase, gene adk (MGAS9429_Spy0065), UniProt Q1JNZ6, EC 2.7.4.3
  AMP + ATP = 2 ADP [RHEA:12973]
  Location: Cytoplasm
  Function: Catalyzes the reversible transfer of the terminal phosphate group between ATP and AMP. Plays an important role in cellular energy homeostasis and in adenine nucleotide metabolism.
  Evidence for the pathway: by sequence model

Sub-pathway: AMP from adenine
Step 1 of 1: Adenine phosphoribosyltransferase, gene apt (MGAS9429_Spy0786), UniProt Q1JM38, EC 2.4.2.7
  AMP + diphosphate = 5-phospho-alpha-D-ribose 1-diphosphate + adenine [RHEA:16609]
  Location: Cytoplasm
  Evidence for the pathway: by sequence model
